Organism: Homo sapiens

Regulation collected from pathway and interaction resources:
- AR (Androgen receptor) regulates transcription of [this gene product] [HTRIdb; PMID 20610535]
- FOXP3 (Forkhead box protein P3) regulates transcription of [this gene product] [HTRIdb; PMID 20554955]
- Binding partners, no direction known: CLOCK [HINT, HPRD, HuRI, IntAct, Lit-BM-17, SPIKE; PMID 11018023, 14701734, 33961781, 10864977, 32296183]; EPAS1 [HINT, HPRD, HuRI, SPIKE; PMID 11018023]; NPAS2 [HINT, HuRI, IntAct; PMID 33961781, 24722188, 32296183]

Intercellular roles and location: intracellular

Target: BMAL2
Identifier: Q8WYA1
Protein name: Basic helix-loop-helix ARNT-like protein 2